EC 4.2.3.75: (-)-germacrene D synthase (BRENDA)
Reaction: (2E,6E)-farnesyl diphosphate = (-)-germacrene D + diphosphate
Class: Lyases > Carbon-oxygen lyases > Acting on phosphates
Synonyms: (-)-germacrene D synthase, Cop4, GerD, Sc19, terpenoid cyclase, TPS, TPS1, VitiM1610
KEGG pathways: Sesquiterpenoid and triterpenoid biosynthesis
MetaCyc pathways: germacrene biosynthesis

Protein:
- Solidago canadensis, Coprinopsis cinerea, Piper nigrum [Schmidt 1999, Lopez-Gallego 2010, Jin 2018]
- bifunctional germacradienol/germacrene D synthase; Streptomyces coelicolor, Streptomyces coelicolor A3(2) [He 2004]
- 19 (Q70EZ6); Solidago canadensis [Prosser 2004]
- TPS1 (A0A142BX70) (cultivar Hubei); Xanthium strumarium [Li 2016]
- VIT_19s0014g04930 (Q6Q3H3) (VIT_19s0014g04930 (Q6Q3H3): cv. Chardonnay and cv. Gewürztraminer); Vitis vinifera [Luecker 2004]
- VIT_19s0014g04930 (Q6Q3H3) (cultivar Shiraz); Vitis vinifera [Dueholm 2019]

Reaction and mechanism:
- (2E,6E)-farnesyl diphosphate = (-)-germacrene D + diphosphate (action of (-)-germacrene D synthase involves a 1,3-hydride shift. Pro-R-H-1 of the substrate (2E,6E)-farnesyl diphosphate becomes H-11 of (-)-germacrene D, while pro-S-H-1 of (2E,6E)-farnesyl diphosphate becomes H-6 of (-)-germacrene D and H-10 of (2E,6E)-farnesyl diphosphate becomes H-7 of (-)-germacrene D); Solidago canadensis [Schmidt 1999]
- (2E,6E)-farnesyl diphosphate = (-)-germacrene D + diphosphate (formation of (-)-germacrene D involves a stereospecific 1,3-hydride shift of H-1si of farnesyl diphosphate); Streptomyces coelicolor [He 2004]

Natural substrates and products:
- cell terpenoid profile determination; Vitis vinifera [Luecker 2004]
- (2E,6E)-farnesyl diphosphate -> (-)-germacrene D + alpha-ylangene + diphosphate; Vitis vinifera [Dueholm 2019]
- (2E,6E)-farnesyl diphosphate -> (-)-germacrene D + beta-caryophyllene + beta-copaene + diphosphate; Xanthium strumarium [Li 2016]
- (2E,6E)-farnesyl diphosphate -> (-)-germacrene D + diphosphate; Piper nigrum [Jin 2018]
- 2-trans,6-trans-farnesyl diphosphate -> (-)-(7S)-germacrene D + diphosphate; Vitis vinifera [Luecker 2004]

Substrates and products:
- Coprinus cinereus Cop4 additionally accepts (2Z,6E)-farnesyl diphosphate to produce 27.7% alpha-acoradiene, 10% amorpha-4,11-diene, and 13.3% cadina-4,11-diene; Coprinopsis cinerea [Lopez-Gallego 2010]
- no substrate: geranyl diphosphate or geranylgeranyl diphosphate; Vitis vinifera [Luecker 2004]
- (2E,6E)-farnesyl diphosphate -> (-)-germacrene D + diphosphate; Solidago canadensis [Prosser 2004]
- (2E,6E)-farnesyl diphosphate -> (-)-germacrene D + diphosphate (conversion of (E,E)-FPP proceeds via an (E,E)-germacradienyl carbocation; product: main products at pH 8.0 are 29.3% (-)-germacrene D, 28.2% cubebol, 10.4% delta-cadinene, at pH 10.0 is 91% (-)-germacrene D, at pH 5.0 84% (-)-germacrene D plus 12% delta-cadinene); Coprinopsis cinerea [Lopez-Gallego 2010]
- (2E,6E)-farnesyl diphosphate -> (-)-germacrene D + diphosphate (product: catalyzes the formation of enantiomerically pure (-)-germacrene D); Solidago canadensis [Schmidt 1999]
- (2E,6E)-farnesyl diphosphate -> (-)-germacrene D + diphosphate (product: main product is germacradienol, about 15% formation of (-)-(7S)-germacrene); Streptomyces coelicolor, Streptomyces coelicolor A3(2) [He 2004]
- (2E,6E)-farnesyl diphosphate -> (-)-germacrene D + diphosphate (product: plus about 8% dleta-cadinene); Vitis vinifera [Luecker 2004]
- 2-trans,6-trans-farnesyl diphosphate -> (-)-(7S)-germacrene D + diphosphate (strictly enantio-specific reaction of (-)-germacrene D synthase; product: GC-MS product analysis); Vitis vinifera [Luecker 2004]

Metals and ions:
- K+ (replacement of Mg2+ by Mn2+ results in loss of product beta-copaene. Presence of K+ decreases the (?)-germacrene D yield and instead increases the overall yield of tricyclic sesquiterpene olefins); Coprinopsis cinerea [Lopez-Gallego 2010]
- Mg2+; Vitis vinifera, Coprinopsis cinerea [Luecker 2004, Lopez-Gallego 2010]
- Mg2+ (required. Bi-dentate Mg2+-binding by residue 303 is not obligatory); Solidago canadensis [Prosser 2004]
- Mn2+ (replacement of Mg2+ by Mn2+ results in loss of product beta-copaene. In the presence of the Mn2+, Cop4 favors a reaction path that ends after one cyclization in (?)-germacrene D); Coprinopsis cinerea [Lopez-Gallego 2010]

KM:
- 0.0029 mM for (2E,6E)-farnesyl diphosphate (25°C, pH not specified in the publication); Solidago canadensis [Prosser 2004]
- 0.011 mM for (2E,6E)-farnesyl diphosphate (pH 8.0, 30°C); Coprinopsis cinerea [Lopez-Gallego 2010]

kcat:
- 0.012 s-1 for (2E,6E)-farnesyl diphosphate (pH 8.0, 30°C); Coprinopsis cinerea [Lopez-Gallego 2010]
- 0.03 s-1 for (2E,6E)-farnesyl diphosphate (25°C, pH not specified in the publication); Solidago canadensis [Prosser 2004]

kcat/KM:
- 1 mM-1 s-1 for (2E,6E)-farnesyl diphosphate (pH 8.0, 30°C); Coprinopsis cinerea [Lopez-Gallego 2010]
- 10.3 mM-1 s-1 for (2E,6E)-farnesyl diphosphate (25°C, pH not specified in the publication); Solidago canadensis [Prosser 2004]

Source tissue:
- no transcripts in fruit; Vitis vinifera [Luecker 2004]
- flower; Vitis vinifera [Luecker 2004]
- flower (strongest hybridization signals with RNA from flower budsand strongly reduced transcript levels in pre- and postanthesis open flowers and in set flowers at early fruit onset); Vitis vinifera [Luecker 2004]
- flower bud; Vitis vinifera [Luecker 2004]
- fruit; Piper nigrum, Vitis vinifera [Jin 2018, Dueholm 2019]
- fruit (young); Vitis vinifera [Luecker 2004]
- leaf; Xanthium strumarium [Li 2016]
- leaf (vegetative tissues of young leaves); Vitis vinifera [Luecker 2004]
- stem; Xanthium strumarium [Li 2016]
- stem (green stem); Vitis vinifera [Luecker 2004]
- tendril; Vitis vinifera [Luecker 2004]

Variants:
- D303E (less than 0.25% of wild-type activity); Solidago canadensis [Prosser 2004]
- D303N (mimicking of corresponding amino acid in (+)-germacrene D synthase Sc11. 10% of the wild-type, activity, reduction in catalytic constant by a factor of 10, with no change in Km of farnesyl diphosphate, product composition or chirality); Solidago canadensis [Prosser 2004]

Subunits:
- x * 64300, calculated; Vitis vinifera [Luecker 2004]
- x * 65163, calculated; Solidago canadensis [Prosser 2004]

Molecular weight:
- 64300 Da (x * 64300, calculated); Vitis vinifera [Luecker 2004]
- 65163 Da (x * 65163, calculated); Solidago canadensis [Prosser 2004]

pH optimum:
- under both alkaline and acidic conditions Cop4 becomes a very selective enzyme with only one major product (?)-germacrene D compared to three major compounds produced under neutral reaction conditions. At pH 10, the cyclization reaction ends with the hydride shift and deprotonation of the germacradienyl cation to yield (?)-germacrene D, 91% of total sesquiterpene products, while at pH 5.0 cyclization can proceed via a 1,6 ring closure to also yield a small amount of delta-cadinene, 12% of total sesquiterpene products, in addition to (?)-germacrene D; Coprinopsis cinerea [Lopez-Gallego 2010]
- 10 (at pH 10, the cyclization reaction ends with the hydride shift and deprotonation of the germacradienyl cation to yield (?)-germacrene D, 91% of total sesquiterpene products); Coprinopsis cinerea [Lopez-Gallego 2010]
- 5 (at pH 5.0 cyclization can proceed via a 1,6 ring closure to also yield a small amount of delta-cadinene, 12% of total sesquiterpene products, in addition to (?)-germacrene D); Coprinopsis cinerea [Lopez-Gallego 2010]
- 7 (assay at); Vitis vinifera [Luecker 2004]

pH range:
- the catalytic fidelity of Cop4 can be drastically altered by varying reactions conditions; Coprinopsis cinerea [Lopez-Gallego 2010]

Temperature optimum:
- 30 °C (assay at); Vitis vinifera [Luecker 2004]

Temperature range:
- 37 °C (increasing the reaction temperature to 37°C decreases the fidelity of Cop4. At 37°C Cop4 generates a relative larger fraction of products beta-cubebene, sativene, delta-cadinene and beta-copaene that are derived from a cadinyl cation intermediate); Coprinopsis cinerea [Lopez-Gallego 2010]
- 4-25 °C (lowering the reaction temperature from 25°C to 4°C increases the selectivity of Cop4 for (?)-germacrene D and decreases the fraction of structurally unidentified sesquiterpene olefins by half); Coprinopsis cinerea [Lopez-Gallego 2010]

pI:
- 4.5 (calculated); Vitis vinifera [Luecker 2004]

Cloning:
- DNA and amino acid sequence determination and analysis of Vitis vinifera cv. Gewürztraminer, phylogenetic tree, expression in Escherichia coli strain BL21(DE3)-RIL; Vitis vinifera [Luecker 2004]
- expressed in Nicotiana benthamiana; Vitis vinifera [Dueholm 2019]
- expressed in Saccharomyces cerevisiae; Xanthium strumarium, Piper nigrum [Li 2016, Jin 2018]
- expression in Escherichia coli; Solidago canadensis, Vitis vinifera [Prosser 2004, Luecker 2004]

Names used:
- (-)-germacrene D synthase; Vitis vinifera [Luecker 2004]
- Cop4; Coprinopsis cinerea [Lopez-Gallego 2010]
- GDS; Piper nigrum [Jin 2018]
- GerD; Vitis vinifera [Luecker 2004]
- germacrene D synthase; Piper nigrum, Vitis vinifera [Jin 2018, Dueholm 2019]
- Sc19; Solidago canadensis [Prosser 2004]
- terpenoid cyclase; Vitis vinifera [Luecker 2004]
- TPS; Vitis vinifera [Luecker 2004]
- TPS07; Vitis vinifera [Dueholm 2019]
- TPS1; Xanthium strumarium [Li 2016]
- VitiM1610; Vitis vinifera [Luecker 2004]
- ylangene/germacrene synthase; Vitis vinifera [Dueholm 2019]

References:
[Prosser 2004] Prosser, I.; Altug, I.G.; Phillips, A.L.; Koenig, W.A.; Bouwmeester, H.J.; Beale, M.H. Enantiospecific (+)- and (-)-germacrene D synthases, cloned from goldenrod, reveal a functionally active variant of the universal isoprenoid-biosynthesis aspartate-rich motif (2004), Arch. Biochem. Biophys., 432, 136-144.
[Schmidt 1999] Schmidt, C.O.; Bouwmeester, H.J.; Franke, S.; Konig, W.A. Mechanisms of the biosynthesis of sesquiterpene enantiomers (+)- and (-)-germacrene D in Solidago canadensis (1999), Chirality, 11, 353-362.
[He 2004] He, X.; Cane, D.E. Mechanism and stereochemistry of the germacradienol/germacrene D synthase of Streptomyces coelicolor A3(2) (2004), J. Am. Chem. Soc., 126, 2678-2679.
[Luecker 2004] Luecker, J.; Bowen, P.; Bohlmann, J. Vitis vinifera terpenoid cyclases: functional identification of two sesquiterpene synthase cDNAs encoding (+)-valencene synthase and (-)-germacrene D synthase and expression of mono- and sesquiterpene synthases in grapevine flowers and berries (2004), Phytochemistry, 65, 2649-2659.
[Lopez-Gallego 2010] Lopez-Gallego, F.; Agger, S.A.; Abate-Pella, D.; Distefano, M.D.; Schmidt-Dannert, C. Sesquiterpene synthases Cop4 and Cop6 from Coprinus cinereus: catalytic promiscuity and cyclization of farnesyl pyrophosphate geometric isomers (2010), ChemBioChem, 11, 1093-1106.
[Li 2016] Li, Y.; Chen, F.; Li, Z.; Li, C.; Zhang, Y. Identification and functional characterization of sesquiterpene synthases from Xanthium strumarium (2016), Plant Cell Physiol., 57, 630-641 .
[Jin 2018] Jin, Z.; Kwon, M.; Lee, A.R.; Ro, D.K.; Wungsintaweekul, J.; Kim, S.U. Molecular cloning and functional characterization of three terpene synthases from unripe fruit of black pepper (Piper nigrum) (2018), Arch. Biochem. Biophys., 638, 35-40 .
[Dueholm 2019] Dueholm, B.; Drew, D.P.; Sweetman, C.; Simonsen, H.T. In planta and in silico characterization of five sesquiterpene synthases from Vitis vinifera (cv. Shiraz) berries (2019), Planta, 249, 59-70 .